Caption: Model for an ER–NMD pathway. NBAS is an NMD factor that localizes to the membrane of the endoplasmic reticulum (ER). NBAS recruits the core NMD factor UPF1 and tethers it to the membrane of the ER to activate a local NMD response that targets for degradation mRNAs that are translated at the ER.
Paper: Identification of a localized nonsense-mediated decay pathway at the endoplasmic reticulum. Dasa Longman, et al. Genes Dev. 2020 Aug 1;34(15-16):1075-1088. PMC7397857, F7
Pathway figure: An ER–NMD pathway
